a (3R)-3-hydroxy-10-methylundecanoyl-[acp] (cpd48463) in ModelSEED biochemistry

formula C26H48N3O10PR2S, charge 0; SMILES *[NH2+][C@@H](COP(=O)([O-])OCC(C)(C)[C@@H](O)C(=O)NCCC(=O)NCCSC(=O)C[C@H](O)CCCCCCC(C)C)C(*)=O

MetaCyc 3-Hydroxy-10-Methylundecanoyl-ACPs

Consumed in:
- NADP + a (3R)-3-hydroxy-10-methylundecanoyl-[acp] <=> NADPH + H+ + a 1o-methyl-3-oxoundecanoyl-[acp] (rxn57618)
- a (3R)-3-hydroxy-10-methylundecanoyl-[acp] <=> H2O + a (2E)-10-methylundec-2-enoyl-[acp] (rxn57899)